9-O-Acetylated GT3
KEGG glycan G00170
Also called: 9-O-Ac-GT3; (Gal)1 (Glc)1 (Neu5Ac)2 (Neu5Ac9Ac)1 (Cer)1

Properties:
Mass: 1240.1 (Cer)
Composition: (Gal)1 (Glc)1 (Neu5Ac)2 (Neu5Ac9Ac)1 (Cer)1

Pathways:
Glycosphingolipid biosynthesis - ganglio series (map00604)
Metabolic pathways (map01100)

Classification:
Cancer-associated carbohydrates [br08441.html] > Glycosphingolipid

Cross-references:
CCSD
GlyTouCan: G94547EX
JCGGDB: JCGG-STR031342
GlycoEpitope: EP0065

References:
Kohla G et al. Gangliosides with O-acetylated sialic acids in tumors of neuroectodermal origin. Neurochem Res 27:583-92 (2002) PMID:12374193
